Organism: Shewanella denitrificans (strain OS217 / ATCC BAA-1090 / DSM 15013)

Member: tRNA (guanine-N(7)-)-methyltransferase, gene trmB (Sden_2697), UniProt Q12KQ0, EC 2.1.1.33
  guanosine(46) in tRNA + S-adenosyl-L-methionine = N(7)-methylguanosine(46) in tRNA + S-adenosyl-L-homocysteine [RHEA:42708]
  Evidence for the pathway: by sequence model

Pathway: N(7)-methylguanine-tRNA biosynthesis (trna modification) in Shewanella denitrificans (strain OS217 / ATCC BAA-1090 / DSM 15013).
